Apoptosis Anti-Apoptosis Network
Signalling map from SPIKE. Organism: Homo sapiens.
Apoptosis is a mode of cell death that plays an important role in both pathological and physiological processes. When cells exposed to a trigger (apoptotic stimulus), the apoptotic cascade starts. There are several proteins involved in cell survival, proliferation, and protection from apoptosis. When a cell is attacked by an apoptotic stimulus, the cell responds first by activating anti-apoptotic mechanisms, which may or may not be followed by apoptosis. Whether or not a cell undergoes proliferation, the survival, or apoptosis, appears to involve a balance between the two mechanisms. The most investigated is the role of the transcription factor NFkB, and its regulated proteins in protecting the cells from TNF-induced apoptosis. Lately also additional proteins that attenuate various apoptotic signals were identified (AKT proteins, STAT3, transforming growth factor-beta1, and others). | ||| | | | |

- GSPT1 inhibits (-) BIRC8 by physical interaction [PMID 15725726]
- GSPT1 inhibits (-) BIRC7 by physical interaction [PMID 15725726]
- GSPT1 inhibits (-) BIRC6 by physical interaction [PMID 15725726]
- GSPT1 inhibits (-) XIAP by physical interaction [PMID 15725726]
- GSPT1 inhibits (-) NAIP by physical interaction [PMID 15725726]
- GSPT1 inhibits (-) BIRC2 by physical interaction [PMID 15725726]
- GSPT1 inhibits (-) BIRC3 by physical interaction [PMID 15725726]
- GSPT1 inhibits (-) BIRC5 by physical interaction [PMID 15725726]
- ATM activates (+) TRIM28 by phosphorylation. relaxation of chromatine after DNA damage [PMID 18285803]
- ATM activates (+) E2F1 by phosphorylation. Ser31 [PMID 11459832]
- ATM activates (+) AKT1 by phosphorylation. Akt is phosphorylated on S473. [PMID 15546863]
- ATM activates (+) TP53 by phosphorylation. Ser15 [PMID 9733514, 9733515, 9843217]
- ATM activates (+) BID by phosphorylation [PMID 16122425, 16122426, 18662573]
- TRIM28 inhibits (-) BBC3 by transcription regulation [PMID 17942393]
- TRIM28 inhibits (-) PMAIP1 by transcription regulation [PMID 17942393]
- TRIM28 inhibits (-) BAX by transcription regulation [PMID 17942393]
- TNFSF10 activates (+) TNFRSF10A by physical interaction [PMID 15538968]
- TNFSF10 activates (+) TNFRSF10B by physical interaction [PMID 15538968]
- TNFSF10 activates (+) TNFRSF10C by physical interaction [PMID 9314565]
- TNFSF10 activates (+) TNFRSF10D by physical interaction [PMID 9430226]
- PTPN6 inhibits (-) MAPK10 by dephosphorylation [PMID 21357539]
- PTPN6 inhibits (-) MAPK9 by dephosphorylation [PMID 21357539]
- PTPN6 inhibits (-) MAPK8 by dephosphorylation [PMID 21357539]
- HRAS activates (+) RAF1 by physical interaction [PMID 9395281]
- HRAS activates (+) CDKN2A by transcription regulation [PMID 12209154]
- JUNB inhibits (-) BCL2 by transcription regulation [PMID 11163237]
- JUNB inhibits (-) BCL2L1 by transcription regulation [PMID 11163237]
- KRAS activates (+) RAF1 by physical interaction [PMID 9395281]
- KRAS activates (+) CDKN2A by transcription regulation [PMID 12209154]
- MIR155HG inhibits (-) RIPK1 [PMID 17911593]
- MIR155HG inhibits (-) FADD [PMID 17911593]
- NRAS activates (+) RAF1 by physical interaction [PMID 9395281]
- NRAS activates (+) CDKN2A by transcription regulation [PMID 12209154]
- RAF1 activates (+) MAP2K1 by phosphorylation [PMID 8394352, 8621729, 17053865, 18337766]
- SH3GLB1 activates (+) BAK1 by physical interaction [PMID 16227588]
- SH3GLB1 activates (+) BAX by physical interaction [PMID 11259440, 16227588]
- SIRT1 inhibits (-) RELA by deacetylation [PMID 15152190, 18193389, 19408108]
- SIRT1 inhibits (-) TP53 by deacetylation [PMID 17964266]
- APIP inhibits (-) APAF1 by physical interaction [PMID 15262985]
- BAG4 inhibits (-) TNFRSF1A by physical interaction [PMID 18161752]
- CASP2 activates (+) DIABLO. promotes release from mitochondria to cytosol [PMID 11832478]
- CFLAR inhibits (-) CASP8 by physical interaction [PMID 9880531]
- DISC (Primary complex) FADD, CASP8, CASP10 activates (+) RIP1, TRAF2, NEMO, FADD, TRADD, caspase-8 caspase-10 by physical interaction [PMID 18471544]
- DNA-PK activates (+) RELA by phosphorylation [PMID 21872579]
- EGFR activates (+) MAP2K1 by phosphorylation [PMID 15531749]
- MAP2K1 activates (+) MAPK1 by phosphorylation [PMID 16251502]
- MAP2K1 activates (+) MAPK3 by phosphorylation [PMID 8226933, 8626767, 10748187]
- MAP2K1 activates (+) MAPK4 by phosphorylation [PMID 16251502]
- MAP2K1 activates (+) MAPK6 by phosphorylation [PMID 16251502]
- MAP2K1 activates (+) MAPK7 by phosphorylation [PMID 16251502]
- ERBB4 inhibits (-) MDM2 by phosphorylation [PMID 15985438]
- ERCC6 inhibits (-) TP53 by physical interaction. Turogh competing with the eo300 coactivator of p53 on the same site of interaction [PMID 18784753, 19221478]
- FOXO3 activates (+) PIK3CA by transcription regulation [PMID 18644865]
- HSPA1A inhibits (-) APAF1-CASP9 precursor by physical interaction [PMID 10934467]
- ITCH inhibits (-) TP73 by ubiquitination [PMID 19788416]
- MAPK8IP1 activates (+) MAPK8 by physical interaction [PMID 9933567]
- MIR504 inhibits (-) TP53 by mrna stability [PMID 20542001, 21741842]
- PRKCA activates (+) MAPK3 by indirect [PMID 19074803]
- PRKCZ inhibits (-) FADD by phosphorylation [PMID 11739185]
- RB1 inhibits (-) E2F1 by physical interaction [PMID 17488475]
- E2F1 activates (+) TP73 by transcription regulation [PMID 11988839, 17488475]
- E2F1 activates (+) APAF1 by transcription regulation. Generated from Curie catalysis cre902 and reaction () [PMID 11389439, 18319725]
- E2F1 activates (+) CDKN2A by transcription regulation. Generated from Curie catalysis cre969 and reaction ()

CDKN2A- locus encodes 2 diff proteins: p14ARF, p16INK4 [PMID 11883935, 18319725]
- TP73 activates (+) FAS by transcription regulation [PMID 19788416]
- TP73 activates (+) BBC3 by transcription regulation [PMID 19788416]
- SMAD3-FOXOs activates (+) CDKN2A by transcription regulation [PMID 18391971]
- TNFAIP3 inhibits (-) IKK complex by physical interaction [PMID 16684768]
- UVRAG activates (+) BECN1 by physical interaction [PMID 16799551]
- XAF1 inhibits (-) XIAP by physical interaction [PMID 12766484]
- DIABLO inhibits (-) BIRC8 by physical interaction [PMID 12209154]
- DIABLO inhibits (-) BIRC7 by physical interaction [PMID 12209154]
- DIABLO inhibits (-) BIRC6 by physical interaction [PMID 12209154]
- DIABLO inhibits (-) XIAP by physical interaction [PMID 10929712, 17560374]
- DIABLO inhibits (-) NAIP by physical interaction [PMID 12209154]
- DIABLO inhibits (-) BIRC2 by physical interaction [PMID 12209154]
- DIABLO inhibits (-) BIRC3 by physical interaction [PMID 12209154]
- DIABLO inhibits (-) BIRC5 by physical interaction [PMID 12209154]
- HTRA2 inhibits (-) BIRC8 [PMID 12209154]
- HTRA2 inhibits (-) BIRC7 [PMID 12209154]
- HTRA2 inhibits (-) BIRC6 [PMID 12209154]
- HTRA2 inhibits (-) XIAP [PMID 12209154]
- HTRA2 inhibits (-) NAIP [PMID 12209154]
- HTRA2 inhibits (-) BIRC2 [PMID 12209154]
- HTRA2 inhibits (-) BIRC3 [PMID 12209154]
- HTRA2 inhibits (-) BIRC5 [PMID 12209154]
- BIRC6 inhibits (-) CASP7 by physical interaction [PMID 15200957]
- XIAP inhibits (-) CASP7 by physical interaction [PMID 9230442, 9525868, 11359776]
- XIAP inhibits (-) CASP3 by ubiquitination [PMID 9230442, 9525868, 11447297, 11927604]
- XIAP inhibits (-) CASP9 by physical interaction [PMID 11390657, 11927604, 12042762]
- CASP8 activates (+) CASP6 [PMID 18329793]
- CASP8 activates (+) BID by proteolytic processing [PMID 9727491, 9727492]
- CASP8 activates (+) TP63 by proteolytic processing [PMID 17581882]
- CASP8 activates (+) CASP7. Also Extracted automatically from Kegg XML filespath:hsa04210 [PMID 18329793]
- CASP8 activates (+) CASP3 by proteolytic processing [PMID 9765224, 11437602]
- IKK complex inhibits (-) NFKBID by phosphorylation [PMID 10644043]
- IKK complex inhibits (-) NFKBIZ by phosphorylation [PMID 10644043]
- IKK complex inhibits (-) NFKBIE by phosphorylation [PMID 10644043]
- IKK complex inhibits (-) NFKBIB by phosphorylation [PMID 10644043]
- IKK complex inhibits (-) NFKBIA by phosphorylation [PMID 10644043]
- NFKBID inhibits (-) RELA by physical interaction [PMID 10644043]
- NFKBIZ inhibits (-) RELA by physical interaction [PMID 10644043]
- NFKBIE inhibits (-) RELA by physical interaction [PMID 10644043]
- NFKBIB inhibits (-) RELA by physical interaction [PMID 10644043]
- NFKBIA inhibits (-) RELA by physical interaction [PMID 10644043]
- RELA inhibits (-) TNF by transcription regulation [PMID 9742085]
- RELA activates (+) DUSP1 by transcription regulation [PMID 18508759]
- RELA activates (+) BIRC2 by transcription regulation [PMID 9733516]
- RELA activates (+) BIRC3 by transcription regulation [PMID 10751398]
- RELA inhibits (-) PTEN by indirect [PMID 14729949]
- TNF activates (+) TNFRSF1A by physical interaction [PMID 2158863, 10634209, 19442713]
- TNF activates (+) TNFRSF1B by physical interaction [PMID 15450251]
- TNFRSF1A activates (+) TRADD by physical interaction [PMID 7758105, 8565075]
- TNFRSF1A activates (+) RIPK1 by physical interaction [PMID 8612133]
- TRADD activates (+) TRAF2 by physical interaction [PMID 8565075, 8702708, 10892748]
- TRADD activates (+) FADD by physical interaction [PMID 8565075]
- RIPK1 activates (+) IKK complex by physical interaction [PMID 12654725]
- RIPK1 activates (+) FADD by physical interaction [PMID 11002422]
- DUSP1 inhibits (-) MAPK10 by dephosphorylation [PMID 18508759]
- DUSP1 inhibits (-) MAPK9 by dephosphorylation [PMID 18508759]
- DUSP1 inhibits (-) MAPK8 by dephosphorylation [PMID 18508759]
- BIRC2 inhibits (-) TRAF2 by ubiquitination [PMID 11907583]
- BIRC2 inhibits (-) CASP3 by physical interaction [PMID 9384571, 9990849, 12042762]
- BIRC2 inhibits (-) CASP9 by physical interaction [PMID 9545235, 9990849]
- TRAF2 activates (+) MAP3K5 by physical interaction [PMID 10523862, 10688666, 17724081]
- MAP3K5 activates (+) MAP2K3 by phosphorylation [PMID 11029458]
- MAP2K3 activates (+) MAPK14 by phosphorylation [PMID 11426938]
- MAPK14 activates (+) MAPKAPK5 by phosphorylation [PMID 9628874]
- MAPK14 activates (+) DDIT3 by phosphorylation [PMID 11163539, 11426938]
- MAPK14 inhibits (-) MAPK3 by physical interaction [PMID 11238443]
- MAPKAPK5 activates (+) TP53 by phosphorylation [PMID 17254968, 18568040]
- DDIT3 activates (+) JUND by physical interaction [PMID 11426938]
- DDIT3 inhibits (-) BCL2 by transcription regulation [PMID 17652152]
- BMF inhibits (-) BCL2L2 by physical interaction [PMID 11546872]
- BMF inhibits (-) MCL1 by physical interaction [PMID 11546872]
- BMF inhibits (-) BCL2 by physical interaction [PMID 11546872]
- BMF inhibits (-) BCL2L1 by physical interaction [PMID 11546872]
- BCL2L2 inhibits (-) BAK1 by physical interaction [PMID 10381646, 15901672, 18178565]
- BCL2L2 inhibits (-) BAX by physical interaction [PMID 18178565]
- PIK3CA activates (+) AKT3 [PMID 9561851, 15505410, 17053865]
- PIK3CA activates (+) AKT2 [PMID 9561851, 15505410, 17053865]
- PIK3CA activates (+) PDPK1 by phosphorylation [PMID 12947395, 17053865]
- PIK3CA activates (+) AKT1 [PMID 9561851, 15505410, 17053865]
- AKT3 inhibits (-) MAP3K1 by phosphorylation [PMID 12242663]
- AKT3 inhibits (-) MAP3K11 [PMID 11707464]
- AKT2 inhibits (-) MAP3K1 by phosphorylation [PMID 12242663]
- AKT2 inhibits (-) MAP3K11 [PMID 11707464]
- PDPK1 activates (+) AKT1 by phosphorylation [PMID 7722458, 8630736, 9104825, 9169478, 9252186, 9642236, 10207050, 10438924, 11042193, 11598012, 14993273, 15718470]
- AKT1 inhibits (-) MAP3K1 by phosphorylation [PMID 12242663]
- AKT1 inhibits (-) MAP3K11 [PMID 11707464]
- AKT1 inhibits (-) CDKN1B by phosphorylation. Phosphorylation of p27 at Thr-157 by AKT-1 induce its cytoplasmic localization.PMID: 12851486 [PMID 12244301, 19377290, 22119715]
- AKT1 inhibits (-) BAD by phosphorylation [PMID 9346240, 9381178, 14737178, 16341064]
- AKT1 inhibits (-) CASP9 by phosphorylation [PMID 9812896, 16341064]
- AKT1 activates (+) MDM2 by phosphorylation [PMID 15169778]
- MAP3K1 activates (+) MAP2K7 by phosphorylation [PMID 12947395]
- MAP3K1 activates (+) MAP2K4 by phosphorylation [PMID 12456688]
- MAP2K7 activates (+) MAPK10 by phosphorylation [PMID 9626657]
- MAP2K7 activates (+) MAPK9 by phosphorylation [PMID 9626657]
- MAP2K7 activates (+) MAPK8 by phosphorylation [PMID 9626657]
- MAP2K4 activates (+) MAPK10 by phosphorylation [PMID 9626657]
- MAP2K4 activates (+) MAPK9 by phosphorylation [PMID 9626657]
- MAP2K4 activates (+) MAPK8 by phosphorylation [PMID 9626657]
- MAPK10 activates (+) EGR1 [PMID 11165042]
- MAPK10 activates (+) TP53 by phosphorylation [PMID 11283254]
- MAPK9 activates (+) EGR1 [PMID 11165042]
- MAPK9 activates (+) TP53 by phosphorylation [PMID 11283254]
- MAPK8 activates (+) BMF by phosphorylation. Leadinf to apoptosis [PMID 18222916]
- MAPK8 activates (+) EGR1 [PMID 11165042]
- MAPK8 activates (+) TP53 by phosphorylation [PMID 11283254]
- MAPK8 activates (+) BID [PMID 18594987]
- MAPK8 inhibits (-) BCL2 [PMID 18471544]
- MAPK8 activates (+) BAX by phosphorylation [PMID 18471544]
- MAPK8 inhibits (-) BCL2L1 by mrna stability [PMID 18471544]
- EGR1 activates (+) FASLG by transcription regulation [PMID 11909874]
- EGR1 activates (+) TP53 by transcription regulation [PMID 12384981]
- EGR1 activates (+) PTEN by transcription regulation [PMID 12384981]
- FASLG activates (+) FAS by physical interaction [PMID 9126929, 9228058]
- BAD activates (+) CYCS by indirect [PMID 15725726]
- TP53 activates (+) MIR34B by transcription regulation [PMID 18451145]
- TP53 activates (+) MIR34C by transcription regulation [PMID 18451145]
- TP53 activates (+) MIR34A by transcription regulation [PMID 18451145]
- TP53 inhibits (-) BIRC3 by transcription regulation. 'HIAP1/BIRC3 was identified as a p53 repressed gene in hypoxia-treated cells. The HIAP1/BIRC3 protein was shown to inhibit apoptosis by interfering with caspase activation at the apoptosome; its displacement resulted in caspase 3 activation and release from the complex.33 HIAP1/BIRC3 inhibits caspase 8-dependent TRAIL/Apo2L-induced apoptosis, linking this protein to the death receptor apoptosis pathway.34 Thus, downregulation of HIAP1/BIRC3 may contribute to p53-induced apoptosis in response to hypoxia.' [PMID 16917513]
- TP53 inhibits (-) BIRC5 by transcription regulation. Automated transfer [PMID 11714700]
- TP53 activates (+) BID by transcription regulation [PMID 12402042, 18431400]
- TP53 activates (+) TP63 by transcription regulation [PMID 18431400]
- TP53 activates (+) PTEN by transcription regulation. Automated transfer [PMID 18431400]
- TP53 activates (+) BBC3 by transcription regulation [PMID 11463392, 12574499]
- TP53 activates (+) PMAIP1 by transcription regulation [PMID 10807576]
- TP53 activates (+) BAX by transcription regulation [PMID 7834749]
- TP53 activates (+) APAF1 by transcription regulation [PMID 11389439, 11423996, 11559530]
- TP53 activates (+) DAPK1 by transcription regulation [PMID 15608685]
- BIRC3 inhibits (-) CASP3 by physical interaction [PMID 9384571, 9990849, 12042762]
- BIRC5 inhibits (-) CASP7 by physical interaction [PMID 11170436]
- BIRC5 inhibits (-) CASP3 by physical interaction [PMID 9850056]
- BID activates (+) BAK1 by physical interaction [PMID 10950869]
- BID activates (+) BAX by physical interaction [PMID 15574335]
- BAK1 activates (+) CYCS by indirect [PMID 11326099, 12232790]
- TP63 activates (+) FAS by transcription regulation [PMID 15944736]
- FAS activates (+) FADD by physical interaction [PMID 7536190, 7538907, 8967952]
- FADD activates (+) CASP8 by physical interaction [PMID 8681376]
- PTEN inhibits (-) RELA by indirect [PMID 14729949]
- PTEN inhibits (-) PIK3CA by physical interaction [PMID 16540633]
- PTEN inhibits (-) AKT1 by indirect [PMID 15184909]
- BBC3 inhibits (-) BCL2 by physical interaction [PMID 15694340]
- BBC3 inhibits (-) BCL2A1 by physical interaction [PMID 15694340]
- BBC3 activates (+) BAX by physical interaction [PMID 15574335]
- PMAIP1 inhibits (-) BCL2 by physical interaction [PMID 10807576, 15725726]
- PMAIP1 inhibits (-) BCL2A1 by physical interaction [PMID 15694340]
- PMAIP1 activates (+) BAX by physical interaction [PMID 15705586]
- PMAIP1 inhibits (-) BCL2L1 by physical interaction [PMID 10807576, 15725726]
- BCL2 inhibits (-) UVRAG-BECN1-PIK3C3 by physical interaction [PMID 16799551]
- BCL2 inhibits (-) BAX [PMID 8358790, 9111042, 9463381]
- BCL2 inhibits (-) BECN1 by physical interaction [PMID 9765397, 16179260]
- MAPK1 inhibits (-) CASP9 by phosphorylation [PMID 12792650]
- MAPK1 activates (+) DAPK1 by phosphorylation [PMID 15616583]
- MAPK1 activates (+) STAT3 by phosphorylation [PMID 17008315]
- MAPK3 inhibits (-) BCL2L11 by phosphorylation [PMID 17604722]
- MAPK3 activates (+) DAPK1 by phosphorylation [PMID 15616583]
- MAPK3 activates (+) STAT3 by phosphorylation [PMID 12681450, 18448488]
- BCL2L11 inhibits (-) BCL2A1 by physical interaction [PMID 15694340]
- BCL2L11 activates (+) BAX [PMID 12198137, 12242151, 15721256]
- BAX activates (+) DIABLO by indirect [PMID 12232790]
- BAX activates (+) HTRA2 by indirect [PMID 12232790]
- BAX activates (+) CASP12 by transcription regulation [PMID 12209154]
- BAX activates (+) CYCS by indirect [PMID 11326099, 12232790]
- BAX activates (+) APAF1 [PMID 11709054]
- BAX activates (+) AIFM1 by indirect [PMID 12232790]
- CASP12 activates (+) CASP7 [PMID 12209154]
- CASP12 activates (+) CASP9 [PMID 15725726]
- CASP7 inhibits (-) PARP1 by proteolytic processing [PMID 16374543]
- CYCS activates (+) APAF1 by physical interaction [PMID 9267021]
- APAF1 activates (+) CASP9 by physical interaction [PMID 9488720, 9922454]
- MYC inhibits (-) PMAIP1 by transcription regulation [PMID 15856024]
- MYC inhibits (-) PLAC8 by transcription regulation [PMID 16170375]
- MYC activates (+) CDKN2A by transcription regulation [PMID 12209154]
- CASP3 activates (+) CASP9 by proteolytic processing [PMID 8900201]
- CASP3 inhibits (-) PARP1 by proteolytic processing [PMID 7774019]
- CASP9 activates (+) CASP3 by proteolytic processing [PMID 9390557]
- CDKN2A inhibits (-) MYC by physical interaction. ARF!! [PMID 16915296]
- CDKN2A inhibits (-) MDM2 by physical interaction. ARF is a protein product of the cdkn2a locus: its ability to bind mdm2 resulted in control of tp53 [PMID 12209154, 16915296]
- MDM2 inhibits (-) TP53 by physical interaction [PMID 11331603, 19579266, 20639885]
- MAPK4 activates (+) DAPK1 by phosphorylation [PMID 15616583]
- MAPK4 activates (+) STAT3 by phosphorylation [PMID 17008315]
- MAPK6 activates (+) DAPK1 by phosphorylation [PMID 15616583]
- MAPK6 activates (+) STAT3 by phosphorylation [PMID 17008315]
- DAPK1 inhibits (-) MAPK1 by phosphorylation [PMID 15616583]
- DAPK1 inhibits (-) MAPK1 by physical interaction [PMID 15616583]
- DAPK1 inhibits (-) MAPK3 by phosphorylation [PMID 15616583]
- DAPK1 inhibits (-) MAPK3 by physical interaction [PMID 15616583]
- DAPK1 activates (+) CDKN2A by indirect [PMID 11146619]
- DAPK1 inhibits (-) MAPK4 by physical interaction [PMID 15616583]
- DAPK1 inhibits (-) MAPK6 by physical interaction [PMID 15616583]
- DAPK1 inhibits (-) DAPK1 by phosphorylation. Ser308 [PMID 11579085]
- DAPK1 inhibits (-) MAPK7 by physical interaction [PMID 15616583]
- DAPK1 activates (+) BECN1 by phosphorylation. DAPK1 phosphorylates Beclin-1 on its BH3 domain, and releases the inhibitory Bcl-xl from it. [PMID 19180116, 19395874]
- MAPK7 activates (+) DAPK1 by phosphorylation [PMID 15616583]
- MAPK7 activates (+) STAT3 by phosphorylation [PMID 17008315]
- STAT3 activates (+) BCL2 by transcription regulation [PMID 11994401]
- STAT3 activates (+) BCL2L1 by transcription regulation [PMID 11994401]
- BCL2L1 inhibits (-) BAX by physical interaction [PMID 9111042, 9153240, 9742125, 11283018, 18178565]
- SH3GLB1-BECN-UVRAG consists of BECN1, SH3GLB1, UVRAG
- UVRAG-BECN1-PIK3C3 consists of BECN1, UVRAG
- Nuclear factor kappa-B consists of RELA
- Class I phosphoinositide-3-kinase consists of PIK3CA
- HBXIP-survivin(birch5) consists of BIRC5
- TNFR-Signalosome consists of RIPK1, TNFAIP3, TNFRSF10A, TNFRSF1A
- DISC (Primary complex) FADD, CASP8, CASP10 consists of TNFRSF10A, RIPK1, TRADD, TRAF2, TNFRSF1A
- APAF1-CASP9 precursor consists of NLRP1, CYCS, APAF1
- RIP1, TRAF2, NEMO, FADD, TRADD, caspase-8 caspase-10 consists of FADD, CASP8, CASP10

Genes (133): 0003740, AIFM1, AKT1, AKT2, AKT3, APAF1, APIP, ATM, BAD, BAG4, BAK1, BAX, BBC3, BCL2, BCL2A1, BCL2L1, BCL2L10, BCL2L11, BCL2L2, BECN1, BID, BIK, BIRC2, BIRC3, BIRC5, BIRC6, BIRC7, BIRC8, BMF, BNIP3, BOK, CASP10, CASP12, CASP2, CASP3, CASP6, CASP7, CASP8, CASP9, CDKN1B, CDKN2A, CFLAR, CYCS, DAPK1, DDIT3, DIABLO, DUSP1, E2F1, EGFR, EGR1, ERBB4, ERCC6, FADD, FAS, FASLG, FOXO3, GSPT1, HRAS, HRK, HSPA1A, HTRA2, ITCH, JUNB, JUND, KRAS, MAP2K1, MAP2K3, MAP2K4, MAP2K7, MAP3K1, MAP3K11, MAP3K5, MAPK1, MAPK10, MAPK14, MAPK3, MAPK4, MAPK6, MAPK7, MAPK8, MAPK8IP1, MAPK9, MAPKAPK5, MCL1, MDM2, MIR155HG, MIR34A, MIR34B, MIR34C, MIR504, MYC, NAIP, NFKBIA, NFKBIB, NFKBID, NFKBIE, NFKBIZ, NLRP1, NRAS, PARP1, PDPK1, PIK3CA, PLAC8, PMAIP1, PRKCA, PRKCZ, PTEN, PTPN6, RAF1, RB1, RELA, RIPK1, SH3GLB1, SIRT1, STAT3, TNF, TNFAIP3, TNFRSF10A, TNFRSF10B, TNFRSF10C, TNFRSF10D, TNFRSF1A, TNFRSF1B, TNFSF10, TP53, TP63, TP73, TRADD, TRAF2, TRIM28, UVRAG, XAF1, XIAP